BioModels MODEL8685104549: Pandit2003_VentricularMyocytes

Publication: PMID 12547767

This a model from the article:
A mathematical model of the electrophysiological alterations in rat ventricular myocytes in type-I diabetes.
Pandit SV, Giles WR, Demir SS. Biophys J. 2003;84(2 Pt 1):832-41. 12547767 ,
Abstract:
Our mathematical model of the rat ventricular myocyte (Pandit et al., 2001) was utilized to explore the ionic mechanism(s) that underlie the altered electrophysiological characteristics associated with the short-term model of streptozotocin-induced, type-I diabetes. The simulations show that the observed reductions in the Ca(2+)-independent transient outward K(+) current (I(t)) and the steady-state outward K(+) current (I(ss)), along with slowed inactivation of the L-type Ca(2+) current (I(CaL)), can result in the prolongation of the action potential duration, a well-known experimental finding. In addition, the model demonstrates that the slowed reactivation kinetics of I(t) in diabetic myocytes can account for the more pronounced rate-dependent action potential duration prolongation in diabetes, and that a decrease in the electrogenic Na(+)-K(+) pump current (I(NaK)) results in a small depolarization in the resting membrane potential (V(rest)). This depolarization reduces the availability of the Na(+) channels (I(Na)), thereby resulting in a slower upstroke (dV/dt(max)) of the diabetic action potential. Additional simulations suggest that a reduction in the magnitude of I(CaL), in combination with impaired sarcoplasmic reticulum uptake can lead to a decreased sarcoplasmic reticulum Ca(2+) load. These factors contribute to characteristic abnormal [Ca(2+)](i) homeostasis (reduced peak systolic value and rate of decay) in myocytes from diabetic animals. In combination, these simulation results provide novel information and integrative insights concerning plausible ionic mechanisms for the observed changes in cardiac repolarization and excitation-contraction coupling in rat ventricular myocytes in the setting of streptozotocin-induced, type-I diabetes.
This model was taken from the CellML repository and automatically converted to SBML.
The original model was: Pandit, Giles, Demir. (2003) - version02
The original CellML model was created by:
Noble, Penny,
University of Oxford


Rules and equations
- d(V_membrane)/dt = (-(i_Na + i_Ca_L + i_t + i_ss + i_f + i_K1 + i_B + i_NaK + i_NaCa + i_Ca_P + i_Stim)) / Cm
- d(m_sodium_current_m_gate)/dt = (m_infinity - m_sodium_current_m_gate) / tau_m
- d(h)/dt = (h_infinity - h) / tau_h
- d(j)/dt = (j_infinity - j) / tau_j
- d(d)/dt = (d_infinity - d) / tau_d
- d(f_11)/dt = (f_11_infinity - f_11) / tau_f_11
- d(f_12)/dt = (f_12_infinity - f_12) / tau_f_12
- d(Ca_inact)/dt = (Ca_inact_infinity - Ca_inact) / tau_Ca_inact
- d(r)/dt = (r_infinity - r) / tau_r
- d(s)/dt = (s_infinity - s) / tau_s
- d(s_slow)/dt = (s_slow_infinity - s_slow) / tau_s_slow
- d(r_ss)/dt = (r_ss_infinity - r_ss) / tau_r_ss
- d(s_ss)/dt = (s_ss_infinity - s_ss) / tau_s_ss
- d(y)/dt = (y_infinity - y) / tau_y
- d(P_C1)/dt = (-k_a_plus) * (Ca_ss_intracellular_ion_concentrations / 1)^n * P_C1 + k_a_minus * P_O1
- d(P_O1)/dt = k_a_plus * (Ca_ss_intracellular_ion_concentrations / 1)^n * P_C1 - (k_a_minus * P_O1 + k_b_plus * (Ca_ss_intracellular_ion_concentrations / 1)^m_SR_Ca_release_channel * P_O1 + k_c_plus * P_O1) + k_b_minus * P_O2 + k_c_minus * P_C2
- d(P_O2)/dt = k_b_plus * (Ca_ss_intracellular_ion_concentrations / 1)^m_SR_Ca_release_channel * P_O1 - k_b_minus * P_O2
- d(P_C2)/dt = k_c_plus * P_O1 - k_c_minus * P_C2
- d(HTRPNCa)/dt = k_htrpn_plus * Ca_i * (HTRPN_tot - HTRPNCa) - k_htrpn_minus * HTRPNCa
- d(LTRPNCa)/dt = k_ltrpn_plus * Ca_i * (LTRPN_tot - LTRPNCa) - k_ltrpn_minus * LTRPNCa
- d(Ca_i)/dt = beta_i * (J_xfer - (J_up + J_trpn + (i_B_Ca - 2 * i_NaCa + i_Ca_P) / (2 * V_myo * F)))
- d(Na_i)/dt = (-(i_Na + i_B_Na + i_NaCa * 3 + i_NaK * 3 + i_f_Na)) / (V_myo * F)
- d(K_i)/dt = (-(i_ss + i_B_K + i_t + i_K1 + i_f_K + i_NaK * (-2))) / (V_myo * F)
- d(Ca_ss_intracellular_ion_concentrations)/dt = beta_SS * (J_rel * V_JSR / V_SS - J_xfer * V_myo / V_SS - i_Ca_L / (2 * V_SS * F))
- d(Ca_JSR)/dt = beta_JSR * (J_tr - J_rel)
- d(Ca_NSR)/dt = J_up * V_myo / V_NSR - J_tr * V_JSR / V_NSR
- i_Stim = {stim_amplitude if time >= stim_start and time <= stim_end and time - stim_start - floor((time - stim_start) / stim_period) * stim_period <= stim_duration; otherwise 0}
- E_Na = R * T / F * ln(Na_o / Na_i)
- i_Na = g_Na * m_sodium_current_m_gate^3 * h * j * (V_membrane - E_Na)
- m_infinity = 1 / (1 + exp((V_sodium_current_m_gate + 45) / (-6.5)))
- tau_m = 0.00136 / (0.32 * (V_sodium_current_m_gate + 47.13) / (1 - exp((-0.1) * (V_sodium_current_m_gate + 47.13))) + 0.08 * exp((-V_sodium_current_m_gate) / 11))
- h_infinity = 1 / (1 + exp((V_sodium_current_h_gate + 76.1) / 6.07))
- tau_h = {0.0004537 * (1 + exp((-(V_sodium_current_h_gate + 10.66)) / 11.1)) if V_sodium_current_h_gate + 40 >= 0; otherwise 0.00349 / (0.135 * exp((-(V_sodium_current_h_gate + 80)) / 6.8) + 3.56 * exp(0.079 * V_sodium_current_h_gate) + 310000 * exp(0.35 * V_sodium_current_h_gate))}
- j_infinity = 1 / (1 + exp((V_sodium_current_j_gate + 76.1) / 6.07))
- tau_j = {0.01163 * (1 + exp((-0.1) * (V_sodium_current_j_gate + 32))) / exp((-2.535e-07) * V_sodium_current_j_gate) if V_sodium_current_j_gate + 40 >= 0; otherwise 0.00349 / ((V_sodium_current_j_gate + 37.78) / (1 + exp(0.311 * (V_sodium_current_j_gate + 79.23))) * ((-127140) * exp(0.2444 * V_sodium_current_j_gate) - 3.474e-05 * exp((-0.04391) * V_sodium_current_j_gate)) + 0.1212 * exp((-0.01052) * V_sodium_current_j_gate) / (1 + exp((-0.1378) * (V_sodium_current_j_gate + 40.14))))}
- g_Ca_L = {g_Ca_L_normal if Diabetes_membrane = 0; otherwise 0.76 * g_Ca_L_normal}
- i_Ca_L = g_Ca_L * d * ((0.9 + Ca_inact / 10) * f_11 + (0.1 - Ca_inact / 10) * f_12) * (V_membrane - E_Ca_L)
- d_infinity = 1 / (1 + exp((V_L_type_Ca_channel_d_gate + 15.3) / (-5)))
- tau_d = 0.00305 * exp((-0.0045) * (V_L_type_Ca_channel_d_gate + 7)^2) + 0.00105 * exp((-0.002) * (V_L_type_Ca_channel_d_gate - 18)^2) + 0.00025
- f_11_infinity = 1 / (1 + exp((V_L_type_Ca_channel_f_11_gate + 26.7) / 5.4))
- tau_f_11 = {0.105 * exp(-((V_L_type_Ca_channel_f_11_gate + 45) / 12)^2) + 0.04 / (1 + exp((-V_L_type_Ca_channel_f_11_gate + 25) / 25)) + 0.015 / (1 + exp((V_L_type_Ca_channel_f_11_gate + 75) / 25)) + 0.0017 if Diabetes_L_type_Ca_channel_f_11_gate = 0; otherwise 0.9 * 0.105 * exp(-((V_L_type_Ca_channel_f_11_gate + 45) / 12)^2) + 0.04 / (1 + exp((-V_L_type_Ca_channel_f_11_gate + 25) / 25)) + 0.015 / (1 + exp((V_L_type_Ca_channel_f_11_gate + 75) / 25)) + 0.0017}
- f_12_infinity = 1 / (1 + exp((V_L_type_Ca_channel_f_12_gate + 26.7) / 5.4))
- tau_f_12 = 0.041 * exp(-((V_L_type_Ca_channel_f_12_gate + 47) / 12)^2) + 0.08 / (1 + exp((V_L_type_Ca_channel_f_12_gate + 55) / (-5))) + 0.015 / (1 + exp((V_L_type_Ca_channel_f_12_gate + 75) / 25)) + 0.0017
- Ca_inact_infinity = 1 / (1 + Ca_ss_L_type_Ca_channel_Ca_inact_gate / 0.01)
- g_t = {g_t_normal if Diabetes_membrane = 0; otherwise 0.68 * g_t_normal}
- b = {0.114 if Diabetes_membrane = 0; otherwise 0.31}
- a = 1 - b
- E_K = R * T / F * ln(K_o / K_i)
- i_t = g_t * r * (a * s + b * s_slow) * (V_membrane - E_K)
- r_infinity = 1 / (1 + exp((V_Ca_independent_transient_outward_K_current_r_gate + 10.6) / (-11.42)))
- tau_r = 1 / (45.16 * exp(0.03577 * (V_Ca_independent_transient_outward_K_current_r_gate + 50)) + 98.9 * exp((-0.1) * (V_Ca_independent_transient_outward_K_current_r_gate + 38)))
- s_infinity = 1 / (1 + exp((V_Ca_independent_transient_outward_K_current_s_gate + 45.3) / 6.8841))
- tau_s = 0.35 * exp(-((V_Ca_independent_transient_outward_K_current_s_gate + 70) / 15)^2) + 0.035
- s_slow_infinity = 1 / (1 + exp((V_Ca_independent_transient_outward_K_current_s_slow_gate + 45.3) / 6.8841))
- tau_s_slow = 3.7 * exp(-((V_Ca_independent_transient_outward_K_current_s_slow_gate + 70) / 30)^2) + 0.035
- g_ss = {g_ss_normal if Diabetes_membrane = 0; otherwise 0.77 * g_ss_normal}
- i_ss = g_ss * r_ss * s_ss * (V_membrane - E_K)
- r_ss_infinity = 1 / (1 + exp((V_steady_state_outward_K_current_r_ss_gate + 11.5) / (-11.82)))
- tau_r_ss = 10 / (45.16 * exp(0.03577 * (V_steady_state_outward_K_current_r_ss_gate + 50)) + 98.9 * exp((-0.1) * (V_steady_state_outward_K_current_r_ss_gate + 38)))
- s_ss_infinity = 1 / (1 + exp((V_steady_state_outward_K_current_s_ss_gate + 87.5) / 10.3))
- tau_s_ss = 2.1
- i_K1 = (48 / (exp((V_membrane + 37) / 25) + exp((V_membrane + 37) / (-25))) + 10) * 0.0001 / (1 + exp((V_membrane - (E_K + 76.77)) / (-17))) + g_K1 * (V_membrane - (E_K + 1.73)) / ((1 + exp(1.613 * F * (V_membrane - (E_K + 1.73)) / (R * T))) * (1 + exp((K_o - 0.9988) / (-0.124))))
- f_K = 1 - f_Na
- i_f_Na = g_f * y * f_Na * (V_membrane - E_Na)
- i_f_K = g_f * y * f_K * (V_membrane - E_K)
- i_f = i_f_Na + i_f_K
- y_infinity = 1 / (1 + exp((V_hyperpolarisation_activated_current_y_gate + 138.6) / 10.48))
- tau_y = 1 / (0.11885 * exp((V_hyperpolarisation_activated_current_y_gate + 80) / 28.37) + 0.5623 * exp((V_hyperpolarisation_activated_current_y_gate + 80) / (-14.19)))
- g_B_Ca = {g_B_Ca_normal if Diabetes_membrane = 0; otherwise 0.5 * g_B_Ca_normal}
- g_B_Na = {g_B_Na_normal if Diabetes_membrane = 0; otherwise 1.25 * g_B_Na_normal}
- E_Ca = 0.5 * R * T / F * ln(Ca_o / Ca_i)
- i_B_Na = g_B_Na * (V_membrane - E_Na)
- i_B_Ca = g_B_Ca * (V_membrane - E_Ca)
- i_B_K = g_B_K * (V_membrane - E_K)
- i_B = i_B_Na + i_B_Ca + i_B_K
- i_NaK_max = {i_NaK_max_normal if Diabetes_membrane = 0; otherwise 0.63 * i_NaK_max_normal}
- sigma = (exp(Na_o / 67.3) - 1) / 7
- i_NaK = i_NaK_max / (1 + 0.1245 * exp((-0.1) * V_membrane * F / (R * T)) + 0.0365 * sigma * exp((-V_membrane) * F / (R * T))) * K_o / (K_o + K_m_K) / (1 + (K_m_Na / Na_i)^1.5)
- i_Ca_P = i_Ca_P_max * Ca_i / (Ca_i + 0.0004)
- i_NaCa = K_NaCa * (Na_i^3 * Ca_o * exp(0.03743 * V_membrane * gamma_NaCa) - Na_o^3 * Ca_i * exp(0.03743 * V_membrane * (gamma_NaCa - 1))) / (1 + d_NaCa * (Ca_i * Na_o^3 + Ca_o * Na_i^3))
- J_rel = v1 * (P_O1 + P_O2) * (Ca_JSR - Ca_ss_intracellular_ion_concentrations)
- K_SR = {K_SR_normal if Diabetes_membrane = 0; otherwise 0.55 * K_SR_normal}
- Vmaxf = {Vmaxf_normal if Diabetes_membrane = 0; otherwise 0.8 * Vmaxf_normal}
- fb = (Ca_i / K_fb)^N_fb
- rb = (Ca_NSR / K_rb)^N_rb
- J_up = K_SR * (Vmaxf * fb - Vmaxr * rb) / (1 + fb + rb)
- J_tr = (Ca_NSR - Ca_JSR) / tau_tr
- J_xfer = (Ca_ss_intracellular_ion_concentrations - Ca_i) / tau_xfer
- J_HTRPNCa = k_htrpn_plus * Ca_i * (HTRPN_tot - HTRPNCa) - k_htrpn_minus * HTRPNCa
- J_LTRPNCa = k_ltrpn_plus * Ca_i * (LTRPN_tot - LTRPNCa) - k_ltrpn_minus * LTRPNCa
- J_trpn = J_HTRPNCa + J_LTRPNCa
- beta_i = 1 / (1 + CMDN_tot * K_mCMDN / (K_mCMDN + Ca_i)^2 + EGTA_tot * K_mEGTA / (K_mEGTA + Ca_i)^2)
- beta_SS = 1 / (1 + CMDN_tot * K_mCMDN / (K_mCMDN + Ca_ss_intracellular_ion_concentrations)^2)
- beta_JSR = 1 / (1 + CSQN_tot * K_mCSQN / (K_mCSQN + Ca_JSR)^2)

Parameters
V_membrane (V) = -80.5015 millivolt; R = 8314.5 millijoule per mole kelvin; T = 295 kelvin; F = 96487 coulomb per mole; Cm = 0.0001 microF; Diabetes_membrane (Diabetes) = 0; stim_start = 0.1 second; stim_end = 10 second; stim_period = 1 second; stim_duration = 0.005 second; stim_amplitude = -0.6 nanoA; g_Na = 1.064 microS
m_sodium_current_m_gate (m) = 0.00416411; V_sodium_current_m_gate (V) millivolt; time_sodium_current_m_gate (time) second; h = 0.673561; V_sodium_current_h_gate (V) millivolt; time_sodium_current_h_gate (time) second; j = 0.672936; V_sodium_current_j_gate (V) millivolt; time_sodium_current_j_gate (time) second; g_Ca_L_normal = 0.0341 microS; E_Ca_L = 65 millivolt; d = 2.17108e-06
V_L_type_Ca_channel_d_gate (V) millivolt; time_L_type_Ca_channel_d_gate (time) second; f_11 = 0.999953; Diabetes_L_type_Ca_channel_f_11_gate (Diabetes); V_L_type_Ca_channel_f_11_gate (V) millivolt; time_L_type_Ca_channel_f_11_gate (time) second; f_12 = 0.999953; V_L_type_Ca_channel_f_12_gate (V) millivolt; time_L_type_Ca_channel_f_12_gate (time) second; Ca_inact = 0.99131; tau_Ca_inact = 0.009 second; V_L_type_Ca_channel_Ca_inact_gate (V) millivolt
time_L_type_Ca_channel_Ca_inact_gate (time) second; Ca_ss_L_type_Ca_channel_Ca_inact_gate (Ca_ss) millimolar; g_t_normal = 0.04375 microS; r = 0.00219152; V_Ca_independent_transient_outward_K_current_r_gate (V) millivolt; time_Ca_independent_transient_outward_K_current_r_gate (time) second; s = 0.984254; V_Ca_independent_transient_outward_K_current_s_gate (V) millivolt; time_Ca_independent_transient_outward_K_current_s_gate (time) second; s_slow = 0.64212; V_Ca_independent_transient_outward_K_current_s_slow_gate (V) millivolt; time_Ca_independent_transient_outward_K_current_s_slow_gate (time) second
g_ss_normal = 0.0077 microS; r_ss = 0.00290717; V_steady_state_outward_K_current_r_ss_gate (V) millivolt; time_steady_state_outward_K_current_r_ss_gate (time) second; s_ss = 0.314277; V_steady_state_outward_K_current_s_ss_gate (V) millivolt; time_steady_state_outward_K_current_s_ss_gate (time) second; g_K1 = 0.024 microS; g_f = 0.00145 microS; f_Na = 0.2; y = 0.00357871; V_hyperpolarisation_activated_current_y_gate (V) millivolt
time_hyperpolarisation_activated_current_y_gate (time) second; g_B_Na_normal = 8.015e-05 microS; g_B_Ca_normal = 3.24e-05 microS; g_B_K = 0.000138 microS; i_NaK_max_normal = 0.08 nanoA; K_m_K = 1.5 millimolar; K_m_Na = 10 millimolar; i_Ca_P_max = 0.004 nanoA; K_NaCa = 9.984e-06 nanoA millimolar 4; d_NaCa = 0.0001 millimolar 4; gamma_NaCa = 0.5; v1 = 1800 per second
k_a_plus = 1.215e+13 per second; k_a_minus = 576 per second; k_b_plus = 4.05e+09 per second; k_b_minus = 1930 per second; k_c_plus = 100 per second; k_c_minus = 0.8 per second; P_O1 = 0.000432755; P_O2 = 6.06254e-10; P_C1 = 0.634823; P_C2 = 0.364747; n = 4; m_SR_Ca_release_channel (m) = 3
K_fb = 0.000168 millimolar; K_rb = 3.29 millimolar; Vmaxf_normal = 0.04 millimolar per second; Vmaxr = 0.9 millimolar per second; K_SR_normal = 1; N_fb = 1.2; N_rb = 1; tau_tr = 0.0005747 second; tau_xfer = 0.0267 second; HTRPNCa = 0.13943 millimolar; LTRPNCa = 0.0051619 millimolar; HTRPN_tot = 0.14 millimolar
LTRPN_tot = 0.07 millimolar; k_htrpn_plus = 200000 per millimolar per second; k_htrpn_minus = 0.066 per second; k_ltrpn_plus = 40000 per millimolar per second; k_ltrpn_minus = 40 per second; Na_i = 10.7352 millimolar; Ca_i = 7.90135e-05 millimolar; K_i = 139.275 millimolar; Ca_ss_intracellular_ion_concentrations (Ca_ss) = 8.73721e-05 millimolar; Ca_JSR = 0.0660795 millimolar; Ca_NSR = 0.0660074 millimolar; V_myo = 9.36e-06 micro litre
V_JSR = 5.6e-07 micro litre; V_NSR = 5.04e-06 micro litre; V_SS = 1.2e-08 micro litre; K_mCMDN = 0.00238 millimolar; K_mCSQN = 0.8 millimolar; K_mEGTA = 0.00015 millimolar; CMDN_tot = 0.05 millimolar; CSQN_tot = 15 millimolar; EGTA_tot = 10 millimolar; Na_o = 140 millimolar; Ca_o = 1.2 millimolar; K_o = 5.4 millimolar